# PhnF regulon

Organism: Mycobacterium vanbaalenii PYR-1
Source: RegPrecise 3
Regulator type: Transcription factor
Size: 13 genes in 4 operons
Method: comparative genomics reconstruction; positions are relative to the first gene's start codon

Regulated operons:
- COG4341-phnF. Site: ATTGGTATAGACCAAT at -15 (score 6.4). Genes: COG4341 (Mvan_0055): HD phosphohydrolase-like protein; phnF (Mvan_0056): Transcriptional regulator for phosphonate utilization, GntR family.
- COG0665-phnX. Site: ATTGGTCTATACCAAT at -91 (score 6.4). Genes: COG0665 (Mvan_0054): Putative FAD dependent oxidoreductase; phnX (Mvan_0053): Phosphonoacetaldehyde hydrolase (EC 3.11.1.1).
- phnS-phnU-phnV-phnT-COG1524. Site: ATTGGTCTATACCAAT at -135 (score 6.4). Genes: phnS (Mvan_5734): Probable 2-aminoethylphosphonate ABC transporter, periplasmic protein; phnU (Mvan_5733): Probable 2-aminoethylphosphonate ABC transporter, permease protein 1; phnV (Mvan_5732): Probable 2-aminoethylphosphonate ABC transporter, permease protein 2; phnT (Mvan_5731): Probable 2-aminoethylphosphonate ABC transporter, ATP-binding protein; COG1524 (Mvan_5730): Alkaline phosphodiesterase I (EC 3.1.4.1) / Nucleotide pyrophosphatase (EC 3.6.1.9).
- phnD-phnC-phnE-COG1063. Sites: ATTGGTATAGACCAAA at -208 (score 6); ATGGGTATCTACCAGC at -122 (score 4.5). Genes: phnD (Mvan_2904): Phosphonate ABC transporter phosphate-binding periplasmic component (TC 3.A.1.9.1); phnC (Mvan_2905): Phosphonate ABC transporter ATP-binding protein; phnE (Mvan_2906): Phosphonate ABC transporter permease protein phnE (TC 3.A.1.9.1); COG1063 (Mvan_2907): Phosphonate catabolism associated alcohol dehydrogenase.

Biological process: Phosphonate utilization; 2-aminoethylphosphonate utilization
Regulator family: GntR/Others
Regulator locus tag: Mvan_0056
Regulog: PhnF - Mycobacteriaceae
